Curated chemical-gene interactions, Comparative Toxicogenomics Database
Organism: Rattus norvegicus

The compound binds to protein:
- Calm1 (PMID 17098364)

The compound results in decreased activity of protein:
- Nos1 (PMID 17098364)

Effects on cell and tissue processes:
- the compound results in increased positive regulation of mast cell degranulation, in Peritoneum, Mast Cells (PMID 9590266)

Compound: mastoparan (MeSH C037500)
